Pathway figure: Exploring Yeast Diversity to Produce Lipid-Based Biofuels from Agro-Forestry and Industrial Organic Residues
Paper: Exploring Yeast Diversity to Produce Lipid-Based Biofuels from Agro-Forestry and Industrial Organic Residues. Marta N. Mota, et al. J Fungi (Basel). 2022 Jul;8(7):687. PMC9315891, F2
Text mining of the figure suggests these Homo sapiens genes: XDH, LPA, FAS, ACY1
Text mining of the figure suggests these Mus musculus genes: oh, Xdh, Fas, Acc, Tag, Acy1

Caption: Lipid biosynthesis pathways in oleaginous yeasts. The pathways involved in lipid synthesis (de novo and ex novo synthesis) are summarised in this figure. The explanation of each step of the pathway is described in the main text. Abbreviations: ACC, Acetyl-CoA carboxylase; ACL, ATP-citrate lyase; ADH, alcohol dehydrogenase; 1,3-BPG, 1,3-bisphosphoglycerate; DAG, diacylglycerol; DHAP, dihydroxyacetone phosphate; ELO, Elongase; ER, endoplasmic reticulum; F6P, fructose-6-phosphate; F-1,6-BP, Fructose 1,6-bisphosphate; FAS, fatty acid synthase; FFA, free fatty acids; G6P, glucose-6-phosphate; G3P, glycerol-3-phosphate; GA3P, glyceraldehyde-3-phosphate; LPA, lysophosphatidic acid; OLE, desaturase; 2PG, 2-phosphoglycerate; 3PG, 3-phosphoglycerate; PA, phosphatidic acid; PEP, phosphoenolpyruvate; PPP, pentose phosphate pathway; Pyr, pyruvate; Pyr DH, pyruvate dehydrogenase; TAG, triacylglycerol.
